MNXR183112: reaction in the MetaNetX namespace

Reaction: UDP + (Gal)3(GalNAc)1(Glc)1(GlcNAc)1(LFuc)1(Cer)1 = UDP-alpha-D-galactose + Type II A antigen
Not balanced or not checked.

The same reaction in each source database:
- ModelSEED rxn39648: UDP-galactose + Type II A antigen = UDP + (Gal)3(GalNAc)1(Glc)1(GlcNAc)1(LFuc)1(Cer)1
